Protein prenylation pathway of Ras and conventional method of isoprene unit labeling (gray box)
Exploration of GGTase-I substrate requirements. Part 2. Synthesis and biochemical analysis of novel saturated geranylgeranyl diphosphate analogs. Kayla J. Temple, et al. Bioorg Med Chem Lett. ;26(15):3503-3507. PMC4955811, Figure 1

Candidate Homo sapiens genes, from OCR of the figure and alias matching: RCE1, ICMT, HRAS, KRAS, NRAS
